OptFlux repository model iTT548: Alanine and Aspartate Metabolism
Organism: an organism that the file does not name
7 reactions and 8 genes.

- Hydron + Nicotinamide adenine dinucleotide (NADH) + Pyruvate + Ammonia <=> L-Alanine + H2O + Nicotinamide adenine dinucleotide (NAD) in the cytoplasm. L-Alanine:NAD+ oxidoreductase (deaminating) (EC 1.4.1.1), encoded by TTC1082 or TTC1770.
- L-Alanine + Glyoxylate => Glycine + Pyruvate in the cytoplasm. L-Alanine:glyoxylate aminotransferase (EC 2.6.1.44), encoded by TTC1813.
- L-Alanine <=> D-Alanine in the cytoplasm. alanine racemase (EC 5.1.1.1), encoded by TTC1944.
- L-Aspartate + Adenosine 5'-triphosphate (ATP) + Ammonia <=> L-Asparagine + Diphosphate + Hydron + Adenosine 5'-monophosphate (AMP) in the cytoplasm. L-aspartate:ammonia ligase (AMP-forming) (EC 6.3.5.4), encoded by TTC0282.
- L-Aspartate + L-Glutamine + Adenosine 5'-triphosphate (ATP) + H2O <=> L-Glutamate + L-Asparagine + Diphosphate + Hydron + Adenosine 5'-monophosphate (AMP) in the cytoplasm. L-aspartate:L-glutamine amido-ligase (AMP-forming) (EC 6.3.5.4), encoded by TTC0282.
- L-Asparagine + H2O => L-Aspartate + Hydron + Ammonia in the cytoplasm. L-asparginase (EC 3.5.1.1), encoded by TTC1938.
- L-Aspartate + alpha-Ketoglutaric acid <=> L-Glutamate + Oxaloacetate in the cytoplasm. L-Aspartate:2-oxoglutarate aminotransferase (EC 2.6.1.1), encoded by TTC1960 or TTC1641.

Genes: TTC1082, TTC1770, TTC1813, TTC0282, TTC1938, TTC1960, TTC1641, TTC1944